MNXR155118: CDP-paratose synthase

Reaction: CDP-alpha-D-paratose + NADP(+) = CDP-4-dehydro-3-6-dideoxy-D-glucose + NADPH
Not balanced or not checked.
Compounds:
- CDP-alpha-D-paratose (MNXM1092684; biggM:cdppar)
- NADP(+) (MNXM5; chebi:58349), C21H25N7O17P3, charge -3, SMILES NC(=O)C1=CC=C[N+]([C@@H]2O[C@H](COP(=O)([O-])OP(=O)([O-])OC[C@H]3O[C@@H](N4C=NC5=C4N=CN=C5N)[C@H](OP(=O)([O-])[O-])[C@@H]3O)[C@@H](O)[C@H]2O)=C1
- CDP-4-dehydro-3-6-dideoxy-D-glucose (MNXM148139; biggM:cdp4dh36ddglc)
- NADPH (MNXM738702; chebi:57783), C21H26N7O17P3, charge -4, SMILES NC(=O)C1=CN([C@@H]2O[C@H](COP(=O)([O-])OP(=O)([O-])OC[C@H]3O[C@@H](N4C=NC5=C4N=CN=C5N)[C@H](OP(=O)([O-])[O-])[C@@H]3O)[C@@H](O)[C@H]2O)C=CC1

The same reaction in each source database:
- BiGG CDPPARS (CDP-paratose synthase): Nicotinamide adenine dinucleotide phosphate + CDP-alpha-D-paratose = H+ + Nicotinamide adenine dinucleotide phosphate - reduced + CDP-4-dehydro-3-6-dideoxy-D-glucose
